Equation: L-fucono-1,5-lactone + H2O = L-fuconate + H(+)
Left side:
- L-fucono-1,5-lactone: CHEBI:81457; formula C6H10O5, charge 0; SMILES C[C@@H]1OC(=O)[C@@H](O)[C@H](O)[C@@H]1O
- H2O [water]: CHEBI:15377; formula H2O, charge 0; SMILES O
Right side:
- L-fuconate: CHEBI:21291; formula C6H11O6, charge -1; SMILES C[C@H](O)[C@@H](O)[C@@H](O)[C@H](O)C(=O)[O-]
- H(+) [hydron]: CHEBI:15378; formula H, charge 1; SMILES [H+]
Reaction SMILES (left to right): C[C@@H]1OC(=O)[C@@H](O)[C@H](O)[C@@H]1O.[H]O[H]>>C[C@H](O)[C@@H](O)[C@@H](O)[C@H](O)C(=O)[O-].[H+]
Status: approved, chemically balanced.

Enzymes curated in Swiss-Prot (3 proteins, 3 organisms):
- Burkholderia multivorans (strain ATCC 17616 / 249): BMULJ_04915 (A0A0H3KNC4; physiological direction left-to-right; experimental; PMID:23214453)
- Burkholderia ambifaria (strain ATCC BAA-244 / DSM 16087 / CCUG 44356 / LMG 19182 / AMMD) (Burkholderia cepacia (strain AMMD)): Bamb_1224 (Q0BGE1; curator inference; PMID:23214453)
- Pseudoalteromonas atlantica (strain T6c / ATCC BAA-1087): Patl_0798 (P0DX22; curator inference; PMID:23214453)

Literature: PMID:23214453

Enzyme classification: EC 3.1.1.120, L-fucono-1,5-lactonase
Cross-references: MetaCyc RXN-22640; KEGG R10689
Rhea entry RHEA:75219.
